Organism: Mus musculus

Ligands in cell-cell communication lists:
- Gdf11 (Growth/differentiation factor 11): listed by Baccin 2020, Cain 2020, CellTalkDB, ConnectomeDB2025, NicheNet v1, OmniPath ligrecextra, Skelly 2018, Yuzwa 2016; inferred from the human pair; stimulation; Cytokine; secreted ligand; curators' verdict: not expressed; PMID 28257634, 12414726
- Inhba (Inhibin beta A chain): listed by Baccin 2020, Cain 2020, CellTalkDB, ConnectomeDB2025, NicheNet v1, OmniPath ligrecextra, Skelly 2018, Yuzwa 2016; inferred from the human pair; stimulation; Cytokine; secreted ligand; curators' verdict: not expressed; PMID 15196700, 32515349, 7890768, 35005539, 9605406, 8167568, 8397373, 16189514, 22267736
- Nodal (Nodal): listed by Baccin 2020, Cain 2020, CellTalkDB, ConnectomeDB2025, NicheNet v1, OmniPath ligrecextra, Skelly 2018, Yuzwa 2016; stimulation; Cytokine; secreted ligand; curators' verdict: not expressed; PMID 26484579, 11485994, 11952836, 19874624
- Inhbb (Inhibin beta B chain): listed by Baccin 2020, Cain 2020, ConnectomeDB2025, NicheNet v1, OmniPath ligrecextra, Skelly 2018, Yuzwa 2016; inferred from the human pair; stimulation; Cytokine; secreted ligand; curators' verdict: not expressed; PMID 11266516, 15196700, 12032389
- Inhbc (Inhibin beta C chain): listed by Baccin 2020, Cain 2020, Ding 2016, NicheNet v1, OmniPath ligrecextra, Skelly 2018, Yuzwa 2016; stimulation; Cytokine; secreted ligand; curators' verdict: not expressed; PMID 12651901
- Cripto (Teratocarcinoma-derived growth factor): listed by Cain 2020, ConnectomeDB2025, OmniPath ligrecextra, Skelly 2018, Yuzwa 2016; stimulation; PMID 11485994, 11909953, 19035567, 28126904, 19874624
- Inhbe (Inhibin beta E chain): listed by Cain 2020, ConnectomeDB2025, NicheNet v1, OmniPath ligrecextra, Skelly 2018; stimulation; PMID 9748228
- Gdf1 (Embryonic growth/differentiation factor 1): listed by ConnectomeDB2025, NicheNet v1, OmniPath ligrecextra, Yuzwa 2016; predicted; stimulation; PMID 17936261, 32196115
- Gdf10 (Growth/differentiation factor 10): listed by Cain 2020, ConnectomeDB2025, OmniPath ligrecextra, Skelly 2018; inferred from the human pair; stimulation; PMID 22155034
- Gdf3 (Growth/differentiation factor 3): listed by CellTalkDB, ConnectomeDB2025, OmniPath ligrecextra, Yuzwa 2016; stimulation; PMID 17936261
- Inha (Inhibin alpha chain): listed by Cain 2020, NicheNet v1, OmniPath ligrecextra, Skelly 2018; stimulation
- Lefty1 (Left-right determination factor 1): listed by CellTalkDB, LIANA mouse consensus, NicheNet v1, OmniPath ligrecextra; predicted; PMID 11952836, 32196115
- Lefty2 (Left-right determination factor 2): listed by CellTalkDB, LIANA mouse consensus, NicheNet v1, OmniPath ligrecextra; predicted; PMID 11952836, 32196115
- Tdgf1: listed by Baccin 2020, CellTalkDB, LIANA mouse consensus, NicheNet v1; predicted; GrowthFactor; secreted ligand; curators' verdict: not expressed; PMID 11909953
- Mstn (Growth/differentiation factor 8): listed by CellTalkDB, ConnectomeDB2025, NicheNet v1; inferred from the human pair; predicted; PMID 27733450, 14517293, 19644449
- Cfc1 (Cryptic protein): listed by LIANA mouse consensus, OmniPath ligrecextra; PMID 32196115
- Gdf9 (Growth/differentiation factor 9): listed by CellTalkDB, OmniPath ligrecextra; stimulation; PMID 18633140
- Bmp15 (Bone morphogenetic protein 15): listed by CellTalkDB; PMID 23382188
- Bmp7 (Bone morphogenetic protein 7): listed by LIANA mouse consensus
- Gdf7 (Growth/differentiation factor 7): listed by OmniPath ligrecextra; stimulation
- Igsf1 (Immunoglobulin superfamily member 1): listed by LIANA mouse consensus
- Ntn1 (Netrin-1): listed by NicheNet v1; predicted
- Ntn3 (Netrin-3): listed by NicheNet v1; predicted

Receptor: Acvr1b
Protein name: Activin receptor type-1B